Organism: Picosynechococcus sp. (strain ATCC 27264 / PCC 7002 / PR-6) (Agmenellum quadruplicatum)

Member: GTP 3',8-cyclase, gene moaA (SYNPCC7002_A1361), UniProt B1XLR4, EC 4.1.99.22
  GTP + AH2 + S-adenosyl-L-methionine = (8S)-3',8-cyclo-7,8-dihydroguanosine 5'-triphosphate + 5'-deoxyadenosine + L-methionine + A + H(+) [RHEA:49576]
  Cofactors: [4Fe-4S] cluster
  Evidence for the pathway: by sequence model

Pathway: molybdopterin biosynthesis (cofactor biosynthesis) in Picosynechococcus sp. (strain ATCC 27264 / PCC 7002 / PR-6) (Agmenellum quadruplicatum).
